Schematic representation illustrating how FHL2 orchestrates the growth and progression of LUSC by modulating key molecular pathways
FHL2 facilitates LUSC growth and therapy resistance through PI3K/AKT/mTOR activation. Lingxian Zhang, et al. J Biol Chem. 2025 Jul;301(7). PMC12269609, F8

A schematic representation illustrating how FHL2 orchestrates the growth and progression of LUSC by modulating key molecular pathways. According to this model, FHL2 binds to c-Jun and suppresses its ubiquitination, thereby stabilizing the protein. As a transcriptional coactivator, FHL2 enhances c-Jun–mediated transcription of PDK1, leading to activation of the PAM signaling pathway, which in turn drives LUSC progression and contributes to afatinib resistance. LUSC, lung squamous cell carcinoma; FHL2, four and a half LIM domains protein 2; PDK1, 3-Phosphoinositide-dependent protein kinase 1; PAM, PI3K/AKT/mTOR

Text mining of the figure suggests these Homo sapiens genes: PDK1, MTOR, FHL2
